# SCO5582 regulon

Organism: Streptomyces coelicolor A3(2)
Source: Abasy Atlas

Repressed targets (1):
- actII-4 (SCO5085), actinorhodin cluster activator protein: weak evidence
